Curated chemical-gene interactions, Comparative Toxicogenomics Database
Organism: Rattus norvegicus

Effects on cell and tissue processes:
- the compound inhibits the reaction [bisphenol A results in increased positive regulation of calcium ion import across plasma membrane], in Testis (PMID 29476780)

Compound: 9-anthroic acid (MeSH C010030)
